Cadmium (part 30 of 30)
Mus musculus, Comparative Toxicogenomics Database, MeSH D002104

- [[Cadmium Chloride results in increased abundance of Cadmium] which affects reactive oxygen species metabolic process] which results in increased abundance of Hydrogen Peroxide, in Lung, Macrophages, Mitochondria (PMID 32917723)
- [Cadmium Chloride results in increased abundance of Cadmium] which results in increased reactive oxygen species metabolic process, in Neurons, Cell Line, Tumor, Mitochondria (PMID 36336035)
- [Cadmium Chloride results in increased abundance of Cadmium] which results in increased reactive oxygen species metabolic process, in Hippocampus, Neurons, Cells, Cultured, Mitochondria (PMID 36336035)
- [Cadmium Chloride results in increased abundance of Cadmium] which results in increased reactive oxygen species metabolic process, in Myoblasts, Cell Line, Transformed (PMID 31048218)
- [[Cadmium Chloride results in increased abundance of Cadmium] which results in increased reactive oxygen species metabolic process] which results in increased abundance of Reactive Oxygen Species, in Neurons, Cell Line, Tumor, Mitochondria (PMID 36336035)
- [[Cadmium Chloride results in increased abundance of Cadmium] which results in increased reactive oxygen species metabolic process] which results in increased abundance of Reactive Oxygen Species, in Hippocampus, Neurons, Cells, Cultured, Mitochondria (PMID 36336035)
- [[Cadmium Chloride results in increased abundance of Cadmium] which results in increased reactive oxygen species metabolic process] which results in increased abundance of Reactive Oxygen Species, in Myoblasts, Cell Line, Transformed (PMID 31048218)
- [Cadmium co-treated with Palmitic Acid] results in increased reactive oxygen species metabolic process, in Spermatocytes, Cell Line, Transformed (PMID 36084736)
- [[Cadmium co-treated with Palmitic Acid] results in increased reactive oxygen species metabolic process] which results in increased abundance of Reactive Oxygen Species, in Spermatocytes, Cell Line, Transformed (PMID 36084736)
- Cadmium results in increased reactive oxygen species metabolic process, in Macrophages, Cell Line (PMID 20090884)
- Cadmium results in increased reactive oxygen species metabolic process, in Spermatocytes, Cell Line (PMID 38944328)
- Cadmium results in increased reactive oxygen species metabolic process, in Kidney (PMID 35100813)
- Cadmium results in increased reactive oxygen species metabolic process, in Testis, Cell Line, Transformed (PMID 30717178)
- Cadmium results in increased reactive oxygen species metabolic process, in Leydig Cells, Cell Line, Transformed (PMID 32058163)
- Cadmium results in increased reactive oxygen species metabolic process, in Kidney Tubules, Cell Line, Transformed, Mitochondria (PMID 28286268)
- Cadmium results in increased reactive oxygen species metabolic process, in Skin, Fibroblasts, Cells, Cultured, Intracellular Space (PMID 27147508)
- Cadmium results in increased reactive oxygen species metabolic process, in Colon (PMID 32711312)
- [Cadmium results in increased reactive oxygen species metabolic process] which results in increased abundance of Reactive Oxygen Species, in Spermatocytes, Cell Line (PMID 38944328)
- [Cadmium results in increased reactive oxygen species metabolic process] which results in increased abundance of Reactive Oxygen Species, in Kidney (PMID 35100813)
- [Cadmium results in increased reactive oxygen species metabolic process] which results in increased abundance of Reactive Oxygen Species, in Testis, Cell Line, Transformed (PMID 30717178)
- [Cadmium results in increased reactive oxygen species metabolic process] which results in increased abundance of Reactive Oxygen Species, in Leydig Cells, Cell Line, Transformed (PMID 32058163)
- [Cadmium results in increased reactive oxygen species metabolic process] which results in increased abundance of Reactive Oxygen Species, in Kidney Tubules, Cell Line, Transformed, Mitochondria (PMID 28286268)
- [Cadmium results in increased reactive oxygen species metabolic process] which results in increased abundance of Reactive Oxygen Species, in Skin, Fibroblasts, Cells, Cultured, Intracellular Space (PMID 27147508)
- [Cadmium results in increased reactive oxygen species metabolic process] which results in increased abundance of Reactive Oxygen Species, in Colon (PMID 32711312)
- [Copper co-treated with Lead co-treated with Cadmium co-treated with Zinc co-treated with Mercury co-treated with Chromium co-treated with Manganese co-treated with Nickel] affects reactive oxygen species metabolic process, in Epidermis, Cell Line (PMID 28035397)
- [[Copper co-treated with Lead co-treated with Cadmium co-treated with Zinc co-treated with Mercury co-treated with Chromium co-treated with Manganese co-treated with Nickel] affects reactive oxygen species metabolic process] which results in increased abundance of Reactive Oxygen Species, in Epidermis, Cell Line (PMID 28035397)
- Melatonin inhibits the reaction [[Cadmium results in increased reactive oxygen species metabolic process] which results in increased abundance of Reactive Oxygen Species], in Spermatocytes, Cell Line (PMID 38944328)
- MIOX protein promotes the reaction [[Cadmium results in increased reactive oxygen species metabolic process] which results in increased abundance of Reactive Oxygen Species], in Kidney (PMID 35100813)
- [NFE2L2 protein affects the susceptibility to Cadmium] which affects reactive oxygen species metabolic process, in RAW 264.7 Cells, Osteoclasts, Intracellular Space (PMID 38896780)
- [NFE2L2 protein affects the susceptibility to Cadmium] which affects reactive oxygen species metabolic process, in RAW 264.7 Cells, Osteoclasts, Mitochondria (PMID 38896780)
- [[NFE2L2 protein affects the susceptibility to Cadmium] which affects reactive oxygen species metabolic process] which affects the abundance of Reactive Oxygen Species, in RAW 264.7 Cells, Osteoclasts, Mitochondria (PMID 38896780)
- [[NFE2L2 protein affects the susceptibility to Cadmium] which results in increased reactive oxygen species metabolic process] which affects the abundance of Reactive Oxygen Species, in RAW 264.7 Cells, Osteoclasts, Intracellular Space (PMID 38896780)
- phenyl-N-tert-butylnitrone inhibits the reaction [[[Cadmium co-treated with Palmitic Acid] results in increased reactive oxygen species metabolic process] which results in increased abundance of Reactive Oxygen Species], in Spermatocytes, Cell Line, Transformed (PMID 36084736)
- propargylglycine promotes the reaction [[[Cadmium Chloride results in increased abundance of Cadmium] which results in increased reactive oxygen species metabolic process] which results in increased abundance of Reactive Oxygen Species], in Myoblasts, Cell Line, Transformed (PMID 31048218)
- Resveratrol inhibits the reaction [[Cadmium results in increased reactive oxygen species metabolic process] which results in increased abundance of Reactive Oxygen Species], in Kidney Tubules, Cell Line, Transformed, Mitochondria (PMID 28286268)
- Selenium inhibits the reaction [[Cadmium results in increased reactive oxygen species metabolic process] which results in increased abundance of Reactive Oxygen Species], in Leydig Cells, Cell Line, Transformed (PMID 32058163)
- SIRT3 protein affects the reaction [Resveratrol inhibits the reaction [[Cadmium results in increased reactive oxygen species metabolic process] which results in increased abundance of Reactive Oxygen Species]], in Kidney Tubules, Cell Line, Transformed, Mitochondria (PMID 28286268)
- sodium bisulfide inhibits the reaction [[[Cadmium Chloride results in increased abundance of Cadmium] which results in increased reactive oxygen species metabolic process] which results in increased abundance of Reactive Oxygen Species], in Myoblasts, Cell Line, Transformed (PMID 31048218)
- sulforaphane inhibits the reaction [[Cadmium results in increased reactive oxygen species metabolic process] which results in increased abundance of Reactive Oxygen Species], in Testis, Cell Line, Transformed (PMID 30717178)
- Cadmium affects regulation of cardiac muscle cell contraction, in Myocytes, Cardiac, Spheroids, Cellular (PMID 29982767)
- MT2A protein inhibits the reaction [Cadmium affects regulation of cardiac muscle cell contraction], in Myocytes, Cardiac, Spheroids, Cellular (PMID 29982767)
- [Cadmium Chloride results in increased abundance of Cadmium] which affects regulation of cell proliferation involved in embryonic placenta development, in Embryo, Mammalian, Placenta (PMID 29373603)
- [Cadmium co-treated with Dietary Fats] affects regulation of cell size, in Heart (PMID 34875320)
- Cadmium promotes the reaction [Dietary Fats affects regulation of cell size], in Heart (PMID 34875320)
- [Cadmium Chloride results in increased abundance of Cadmium] which affects regulation of coenzyme A biosynthetic process, in Lung (PMID 30529385)
- [Cadmium Chloride results in increased abundance of Cadmium] which results in increased regulation of coenzyme A biosynthetic process, in Lung (PMID 30529385)
- Cadmium affects regulation of fatty acid biosynthetic process, in Liver (PMID 26187450)
- [Cadmium Chloride results in increased abundance of Cadmium] which affects regulation of lipid metabolic process, in Groin, Adipose Tissue, White (PMID 38382403)
- [Cadmium Chloride results in increased abundance of Cadmium] which affects regulation of lipid metabolic process, in Lung (PMID 30529385)
- 1,2-bis(2-aminophenoxy)ethane N,N,N',N'-tetraacetic acid acetoxymethyl ester inhibits the reaction [[Cadmium Chloride results in increased abundance of Cadmium] which affects regulation of mitochondrial membrane potential], in Cerebral Cortex, Neurons, Cells, Cultured, Mitochondria (PMID 33617915)
- Acetylcarnitine inhibits the reaction [Cadmium affects regulation of mitochondrial membrane potential], in Brain (PMID 25464205)
- Acetylcysteine inhibits the reaction [Cadmium affects regulation of mitochondrial membrane potential], in Brain (PMID 25464205)
- Cadmium affects regulation of mitochondrial membrane potential, in Brain (PMID 25464205)
- Cadmium affects regulation of mitochondrial membrane potential, in Kidney Tubules, Cell Line, Transformed, Mitochondria (PMID 28286268)
- Cadmium affects regulation of mitochondrial membrane potential, in Skin, Fibroblasts, Cells, Cultured, Mitochondria (PMID 27147508)
- [Cadmium Chloride results in increased abundance of Cadmium] which affects regulation of mitochondrial membrane potential, in Cerebral Cortex, Neurons, Cells, Cultured, Mitochondria (PMID 33617915)
- [Cadmium Chloride results in increased abundance of Cadmium] which affects regulation of mitochondrial membrane potential, in Insulin-Secreting Cells, Cells, Cultured, Mitochondria (PMID 33038468)
- [Cadmium Chloride results in increased abundance of Cadmium] which affects regulation of mitochondrial membrane potential, in Liver, Cell Line, Mitochondria (PMID 34952138)
- [Cadmium Chloride results in increased abundance of Cadmium] which affects regulation of mitochondrial membrane potential, in Neurons, Cell Line, Tumor, Mitochondria (PMID 36336035)
- [Cadmium Chloride results in increased abundance of Cadmium] which affects regulation of mitochondrial membrane potential, in Hippocampus, Neurons, Cells, Cultured, Mitochondria (PMID 36336035)
- Resveratrol inhibits the reaction [Cadmium affects regulation of mitochondrial membrane potential], in Kidney Tubules, Cell Line, Transformed, Mitochondria (PMID 28286268)
- SIRT3 protein affects the reaction [Resveratrol inhibits the reaction [Cadmium affects regulation of mitochondrial membrane potential]], in Kidney Tubules, Cell Line, Transformed, Mitochondria (PMID 28286268)
- Cadmium affects regulation of triglyceride metabolic process, in Liver (PMID 26187450)
- [ABCG2 gene mutant form results in increased susceptibility to [Cadmium Chloride results in increased abundance of Cadmium]] which results in increased response to cadmium ion, in Embryo, Mammalian (PMID 37941438)
- [Cadmium Chloride results in increased abundance of Cadmium] which affects response to glucose, in Blood (PMID 33259630)
- [Cadmium co-treated with Mercury] results in decreased response to glucose, in Blood (PMID 30629257)
- [Cadmium Chloride results in increased abundance of Cadmium] which affects response to insulin, in Blood (PMID 33259630)
- Cadmium results in increased response to oxidative stress, in Plasma (PMID 20399841)
- Succimer inhibits the reaction [Cadmium results in increased response to oxidative stress], in Plasma (PMID 20399841)
- Cadmium promotes the reaction [[ATG5 protein affects retinoic acid metabolic process] which affects the abundance of Tretinoin], in Testis (PMID 37506864)
- Cadmium results in increased RNA modification, in Testis (PMID 36084736)
- Cadmium results in increased RNA modification, in Spermatocytes, Cell Line, Transformed (PMID 36084736)
- [Cadmium results in increased RNA modification] which results in increased abundance of N-methyladenosine, in Testis (PMID 36084736)
- [Cadmium results in increased RNA modification] which results in increased abundance of N-methyladenosine, in Spermatocytes, Cell Line, Transformed (PMID 36084736)
- [[Cadmium results in increased RNA modification] which results in increased abundance of N-methyladenosine] which results in increased methylation of STRA8 mRNA, in Testis (PMID 36084736)
- [[Cadmium results in increased RNA modification] which results in increased abundance of N-methyladenosine] which results in increased methylation of STRA8 mRNA, in Spermatocytes (PMID 36084736)
- Dietary Fats promotes the reaction [[Cadmium results in increased RNA modification] which results in increased abundance of N-methyladenosine], in Testis (PMID 36084736)
- Dietary Fats promotes the reaction [[[Cadmium results in increased RNA modification] which results in increased abundance of N-methyladenosine] which results in increased methylation of STRA8 mRNA], in Testis (PMID 36084736)
- METTL3 protein affects the reaction [Palmitic Acid promotes the reaction [[[Cadmium results in increased RNA modification] which results in increased abundance of N-methyladenosine] which results in increased methylation of STRA8 mRNA]], in Spermatocytes (PMID 36084736)
- Palmitic Acid promotes the reaction [[Cadmium results in increased RNA modification] which results in increased abundance of N-methyladenosine], in Spermatocytes, Cell Line, Transformed (PMID 36084736)
- Palmitic Acid promotes the reaction [[[Cadmium results in increased RNA modification] which results in increased abundance of N-methyladenosine] which results in increased methylation of STRA8 mRNA], in Spermatocytes (PMID 36084736)
- phenyl-N-tert-butylnitrone inhibits the reaction [Palmitic Acid promotes the reaction [[Cadmium results in increased RNA modification] which results in increased abundance of N-methyladenosine]], in Spermatocytes, Cell Line, Transformed (PMID 36084736)
- Cadmium affects seminiferous tubule development, in Seminiferous Tubules (PMID 35236366)
- Letrozole inhibits the reaction [Cadmium affects seminiferous tubule development], in Seminiferous Tubules (PMID 35236366)
- [Cadmium Chloride results in increased sequestering of metal ion] which results in increased uptake of Cadmium, in Placenta (PMID 27984135)
- [Cadmium Chloride results in increased sequestering of metal ion] which results in increased uptake of Cadmium, in Kidney (PMID 27984135)
- [Cadmium Chloride results in increased sequestering of metal ion] which results in increased uptake of Cadmium, in Liver (PMID 27984135)
- Cadmium affects social behavior (PMID 34381081)
- Cadmium promotes the reaction [ITPR3 mutant form results in decreased social behavior] (PMID 37047547)
- [ITPR3 mutant form results in increased susceptibility to Cadmium] which results in decreased social behavior (PMID 37047547)
- Cadmium promotes the reaction [ATG5 protein affects spermatocyte division], in Testis (PMID 37506864)
- Cadmium affects spermatogenesis, in Testis (PMID 31491373)
- [Cadmium Chloride results in increased abundance of Cadmium] which results in decreased spermatogenesis, in Testis (PMID 32199951, 35870590)
- [Cadmium Chloride results in increased abundance of Cadmium] which results in decreased spermatogenesis, in Epididymis (PMID 34791780)
- Cadmium promotes the reaction [ATG5 protein affects spermatogenesis], in Epididymis (PMID 37506864)
- Cadmium promotes the reaction [Dietary Fats affects spermatogenesis], in Spermatozoa (PMID 36084736)
- Cadmium promotes the reaction [Dietary Fats results in decreased spermatogenesis], in Spermatozoa (PMID 36084736)
- Cadmium results in decreased spermatogenesis, in Epididymis, Spermatozoa (PMID 35236366)
- Cadmium results in decreased spermatogenesis, in Seminiferous Tubules (PMID 31423163)
- Cadmium results in decreased spermatogenesis, in Spermatozoa (PMID 36084736)
- caffeic acid phenethyl ester inhibits the reaction [[Cadmium Chloride results in increased abundance of Cadmium] which results in decreased spermatogenesis], in Epididymis (PMID 34791780)
- Dietary Fats promotes the reaction [Cadmium results in decreased spermatogenesis], in Spermatozoa (PMID 36084736)
- Letrozole inhibits the reaction [Cadmium results in decreased spermatogenesis], in Epididymis, Spermatozoa (PMID 35236366)
- Cadmium promotes the reaction [ATG5 protein affects spermatogonial cell division], in Testis (PMID 37506864)
- [Cadmium Chloride results in increased abundance of Cadmium] which results in decreased sperm motility, in Epididymis (PMID 34791780)
- [Cadmium Chloride results in increased abundance of Cadmium] which results in decreased sperm motility, in Testis (PMID 35870590)
- [Cadmium co-treated with Dietary Fats] results in decreased sperm motility, in Spermatozoa (PMID 36084736)
- Cadmium promotes the reaction [ATG5 protein affects sperm motility], in Epididymis (PMID 37506864)
- Cadmium results in decreased sperm motility, in Epididymis (PMID 35236366, 38944328)
- caffeic acid phenethyl ester inhibits the reaction [[Cadmium Chloride results in increased abundance of Cadmium] which results in decreased sperm motility], in Epididymis (PMID 34791780)
- Letrozole inhibits the reaction [Cadmium results in decreased sperm motility], in Epididymis (PMID 35236366)
- Melatonin inhibits the reaction [Cadmium results in decreased sperm motility], in Epididymis (PMID 38944328)
- Cadmium results in decreased spindle assembly involved in female meiosis, in Oocytes (PMID 29684212)
- [Cadmium Chloride results in increased abundance of Cadmium] which results in decreased succinate dehydrogenase (ubiquinone) activity, in Insulin-Secreting Cells, Cells, Cultured, Mitochondria (PMID 33038468)
- [Cadmium Chloride results in increased abundance of Cadmium] which affects superoxide anion generation, in Liver (PMID 34952138)
- [Cadmium Chloride results in increased abundance of Cadmium] which affects superoxide anion generation, in Liver, Cell Line (PMID 34952138)
- [[Cadmium Chloride results in increased abundance of Cadmium] which affects superoxide anion generation] which results in increased abundance of Superoxides, in Liver (PMID 34952138)
- [[Cadmium Chloride results in increased abundance of Cadmium] which affects superoxide anion generation] which results in increased abundance of Superoxides, in Liver, Cell Line (PMID 34952138)
- [Cadmium Chloride results in increased abundance of Cadmium] which results in decreased superoxide dismutase activity, in Hippocampus (PMID 32735850)
- [Cadmium Chloride results in increased abundance of Cadmium] which results in decreased superoxide dismutase activity, in Liver, Cell Line (PMID 34952138)
- [Cadmium Chloride results in increased abundance of Cadmium] which results in decreased superoxide dismutase activity, in Blood (PMID 31876186)
- [Cadmium Chloride results in increased abundance of Cadmium] which results in increased superoxide dismutase activity, in Lung (PMID 37022104)
- Cadmium promotes the reaction [imidacloprid results in decreased superoxide dismutase activity], in Kidney (PMID 39842396)
- Cadmium results in decreased superoxide dismutase activity, in Kidney (PMID 39842396)
- Cadmium results in decreased superoxide dismutase activity, in Liver (PMID 39842396)
- Cadmium results in decreased superoxide dismutase activity, in Testis, Cell Line, Transformed (PMID 30717178)
- Cadmium results in decreased superoxide dismutase activity, in Sertoli Cells, Cell Line, Transformed (PMID 30029485)
- Cadmium results in decreased superoxide dismutase activity, in Hippocampus (PMID 36336035)
- Cadmium results in increased superoxide dismutase activity, in RAW 264.7 Cells (PMID 26363317)
- Curcumin inhibits the reaction [[Cadmium Chloride results in increased abundance of Cadmium] which results in decreased superoxide dismutase activity], in Hippocampus (PMID 32735850)
- Curcumin inhibits the reaction [[Cadmium Chloride results in increased abundance of Cadmium] which results in decreased superoxide dismutase activity], in Blood (PMID 31876186)
- [imidacloprid co-treated with Cadmium] results in decreased superoxide dismutase activity, in Liver (PMID 39842396)
- [imidacloprid co-treated with Cadmium] results in decreased superoxide dismutase activity, in Kidney (PMID 39842396)
- imidacloprid promotes the reaction [Cadmium results in decreased superoxide dismutase activity], in Kidney (PMID 39842396)
- Pioglitazone inhibits the reaction [[Cadmium Chloride results in increased abundance of Cadmium] which results in decreased superoxide dismutase activity], in Hippocampus (PMID 32735850)
- Polystyrenes promotes the reaction [[Cadmium Chloride results in increased abundance of Cadmium] which results in increased superoxide dismutase activity], in Lung (PMID 37022104)
- sulforaphane inhibits the reaction [Cadmium results in decreased superoxide dismutase activity], in Testis, Cell Line, Transformed (PMID 30717178)
- sulforaphane inhibits the reaction [Cadmium results in decreased superoxide dismutase activity], in Sertoli Cells, Cell Line, Transformed (PMID 30029485)
- [Cadmium Chloride results in increased abundance of Cadmium] which affects T cell activation, in Lymph Nodes (PMID 39396604)
- [Cadmium Chloride results in increased abundance of Cadmium] which affects T cell activation, in Spleen (PMID 39396604)
- [Cadmium Chloride results in increased abundance of Cadmium] which affects T cell homeostasis, in Lymph Nodes (PMID 39396604)
- [Cadmium Chloride results in increased abundance of Cadmium] which affects T cell homeostasis, in Spleen (PMID 39396604)
- [Cadmium Chloride results in increased abundance of Cadmium] which results in decreased T cell lineage commitment, in Hematopoietic Stem Cells, T-Lymphocytes (PMID 29939372)
- Cadmium affects terpene metabolic process, in Liver (PMID 39842396)
- [Cadmium affects terpene metabolic process] which results in decreased abundance of sclareol, in Liver (PMID 39842396)
- [imidacloprid co-treated with Cadmium] affects terpene metabolic process, in Liver (PMID 39842396)
- [[imidacloprid co-treated with Cadmium] affects terpene metabolic process] which results in decreased abundance of sclareol, in Liver (PMID 39842396)
- Cadmium affects testosterone biosynthetic process, in Serum (PMID 35236366)
- [Cadmium affects testosterone biosynthetic process] which results in decreased abundance of Testosterone, in Serum (PMID 35236366)
- [Cadmium Chloride results in increased abundance of Cadmium] which affects testosterone biosynthetic process, in Serum (PMID 28119612, 35870590)
- [[Cadmium Chloride results in increased abundance of Cadmium] which affects testosterone biosynthetic process] which results in decreased abundance of Testosterone, in Serum (PMID 28119612, 35870590)
- Letrozole inhibits the reaction [[Cadmium affects testosterone biosynthetic process] which results in decreased abundance of Testosterone], in Serum (PMID 35236366)
- Polydeoxyribonucleotides inhibits the reaction [[[Cadmium Chloride results in increased abundance of Cadmium] which affects testosterone biosynthetic process] which results in decreased abundance of Testosterone], in Serum (PMID 28119612)
- [Cadmium Chloride results in increased abundance of Cadmium] which results in decreased testosterone secretion, in Serum (PMID 32199951)
- [Cadmium Chloride results in increased abundance of Cadmium] which results in decreased testosterone secretion, in Leydig Cells, Cell Line (PMID 32199951)
- Cadmium results in decreased testosterone secretion, in Testis, Cell Line, Transformed (PMID 30717178)
- pifithrin inhibits the reaction [[Cadmium Chloride results in increased abundance of Cadmium] which results in decreased testosterone secretion], in Leydig Cells, Cell Line (PMID 32199951)
- pyrazolanthrone inhibits the reaction [[Cadmium Chloride results in increased abundance of Cadmium] which results in decreased testosterone secretion], in Leydig Cells, Cell Line (PMID 32199951)
- sulforaphane inhibits the reaction [Cadmium results in decreased testosterone secretion], in Testis, Cell Line, Transformed (PMID 30717178)
- VDAC2 protein inhibits the reaction [[Cadmium Chloride results in increased abundance of Cadmium] which results in decreased testosterone secretion], in Leydig Cells, Cell Line (PMID 32199951)
- Cadmium affects thiamine metabolic process, in Liver (PMID 39842396)
- [Cadmium affects thiamine metabolic process] which results in decreased abundance of Thiamine Monophosphate, in Liver (PMID 39842396)
- [imidacloprid co-treated with Cadmium] affects thiamine metabolic process, in Liver (PMID 39842396)
- [[imidacloprid co-treated with Cadmium] affects thiamine metabolic process] which results in decreased abundance of Thiamine Monophosphate, in Liver (PMID 39842396)
- Cadmium affects triglyceride homeostasis, in Liver (PMID 26187450)
- [Cadmium Chloride results in increased abundance of Cadmium] which affects triglyceride homeostasis, in Blood (PMID 33259630)
- [Cadmium Chloride results in increased abundance of Cadmium] promotes the reaction [[Dietary Fats affects triglyceride metabolic process] which results in increased abundance of Triglycerides], in Plasma (PMID 34516972)
- [Cadmium Chloride results in increased abundance of Cadmium] which affects triglyceride metabolic process, in Plasma (PMID 32935165)
- [[Cadmium Chloride results in increased abundance of Cadmium] which affects triglyceride metabolic process] which results in increased abundance of Cadmium, in Plasma (PMID 32935165)
- [Cadmium co-treated with Arsenic co-treated with Mercury co-treated with Diclofenac co-treated with flumequine] affects triglyceride metabolic process, in Plasma (PMID 38945390)
- [[Cadmium co-treated with Arsenic co-treated with Mercury co-treated with Diclofenac co-treated with flumequine] affects triglyceride metabolic process] which results in decreased abundance of Triglycerides, in Plasma (PMID 38945390)
- [Cadmium Chloride results in increased abundance of Cadmium] which results in decreased ubiquinol-cytochrome-c reductase activity, in Insulin-Secreting Cells, Cells, Cultured, Mitochondria (PMID 33038468)
- Cadmium results in increased ubiquitin-dependent protein binding, in RAW 264.7 Cells (PMID 31521246)
- [Cadmium results in increased ubiquitin-dependent protein binding] promotes the reaction [HMOX1 protein binds to SQSTM1 protein], in RAW 264.7 Cells (PMID 31521246)
- Cadmium affects urate metabolic process, in Serum (PMID 39842396)
- [Cadmium affects urate metabolic process] which results in increased abundance of Uric Acid, in Serum (PMID 39842396)
- [Cadmium co-treated with imidacloprid] affects urate metabolic process, in Serum (PMID 39842396)
- [[Cadmium co-treated with imidacloprid] affects urate metabolic process] which results in increased abundance of Uric Acid, in Serum (PMID 39842396)
- Cadmium affects urea metabolic process, in Serum (PMID 39842396)
- [Cadmium affects urea metabolic process] which results in increased abundance of Urea, in Serum (PMID 39842396)
- [Cadmium co-treated with Arsenic co-treated with Mercury co-treated with Diclofenac co-treated with flumequine] affects urea metabolic process, in Plasma (PMID 38945390)
- [[Cadmium co-treated with Arsenic co-treated with Mercury co-treated with Diclofenac co-treated with flumequine] affects urea metabolic process] which results in increased abundance of Urea, in Plasma (PMID 38945390)
- [Cadmium co-treated with imidacloprid] affects urea metabolic process, in Serum (PMID 39842396)
- [[Cadmium co-treated with imidacloprid] affects urea metabolic process] which results in increased abundance of Urea, in Serum (PMID 39842396)
- Sodium Selenite inhibits the reaction [[[Cadmium co-treated with Arsenic co-treated with Mercury co-treated with Diclofenac co-treated with flumequine] affects urea metabolic process] which results in increased abundance of Urea], in Plasma (PMID 38945390)
- [Cadmium Chloride results in increased abundance of Cadmium] which results in increased vacuole organization, in Hepatocytes (PMID 34952138)
- Cadmium promotes the reaction [ATG5 protein affects vacuole organization], in Testis (PMID 37506864)
- [Cadmium Chloride results in increased abundance of Cadmium] which affects visual learning (PMID 36336035)
- Cadmium results in decreased wound healing involved in inflammatory response, in Skin (PMID 28666365)
